# Tek (TEK receptor tyrosine kinase)

Organism: Mus musculus
Source: PhosphoSitePlus regulatory sites

Modified sites with a known effect (4):
- Y990 phosphorylation: LSRGQEVyVKKTMGR | domain PK_Tyr_Ser-Thr | function: intracellular localization | PMID 38032480
- Y1100 phosphorylation: MLEERKTyVNTTLYE | function: molecular association, regulation | process: transcription, altered | protein binding: GRB2 (induced); GRB7 (induced); SHP-2 (induced); GRB14 (induced); PIK3R1 (induced) | PMID 10521483; 11865050
- Y1106 phosphorylation: TYVNTTLyEKFTYAG | function: molecular association, regulation; phosphorylation | process: cell motility, altered | protein binding: DOK2 (induced) | note: Mutation of Y1106F reduces tyrosine phosphorylation on Dok-R (Dok2).  Mutation prevents Ang1-MH-induced chemotaxis (cannot rescue the null). | PMID 12665569
- Y1111 phosphorylation: TLYEKFTyAGIDCSA | function: enzymatic activity, inhibited; protein conformation; phosphorylation | note: Y1113F mutation increases TIE2 phosphorylation and enhances downstream signaling | PMID 20026268

Protein type: EC 2.7.10.1; KINASE; Kinase, protein; Membrane protein, integral; Protein kinase, TK; Protein kinase, tyrosine (receptor)
UniProt: Q02858
